Contributions of O- and N-methyltransferases to BIA biosynthesis
Molecular Origins of Functional Diversity in Benzylisoquinoline Alkaloid Methyltransferases. Jeremy S. Morris, et al. Front Plant Sci. 2019;10:1058. PMC6730481, F2

Contributions of O- and N-methyltransferases to BIA biosynthesis. A central pathway (dark blue) leads to the core 1-BIA intermediate (S)-reticuline (dashed rectangle) from which various branch pathways diverge, including those leading to aporphines (red), pavinans (purple), protoberberines (light blue), protopines (pink), benzo[c]phenanthridines (green), and pthalideisoquinolines (brown). The bisbenzylisoquinolines (gray) are typically produced by dimerization of various 1-BIA intermediates. The branch pathway to papaverine (yellow) is unusual in diverging from the central pathway prior to N-methylation. The 6OMT (norcoclaurine 6-O-methyltransferase), 4′-OMT (3′-hydroxy-N-methylcoclaurine 4′-O-methyltransferase), N7OMT (norreticuline 7-O-methyltransferase), 3′OMT (3′-O-methyltransferase), SOMT (scoulerine O-methyltransferase), 4′-AOMT (4′‐O‐desmethyl‐3‐O‐acetylpapaveroxine 4′-O-methyltransferase), CNMT (coclaurine N-methyltransferase), RNMT (reticuline N-methyltransferase), PavNMT (pavine N-methyltransferase), and TNMT (tetrahydroprotoberberine N-methyltransferase) are drawn on branches representing their major or physiologically relevant activities. O- and N-methyl groups reportedly installed by the enzymes are circled in red and green, respectively. A detailed BIA biosynthetic pathway is available in .
